EN1: innate immunity interactions
Curated in InnateDB. Organism: Homo sapiens.

- EGR1 interacts with EN1 (physical association; EN1 dna). chromatin immunoprecipitation assay, prostate cancer cell line, PMID 19032775